Integration of the identified proteins into the canonical pathway of TLR signaling
Glaucomatous Tissue Stress and the Regulation of Immune Response through Glial Toll-like Receptor Signaling. Cheng Luo, et al. Invest Ophthalmol Vis Sci. 2010 Nov;51(11):5697-5707. PMC3061506, F1

Integration of the identified proteins into the canonical pathway of TLR signaling. Using the bioinformatics analysis tools (Ingenuity Pathways Knowledge Base), the TLR signaling pathway was defined among the canonical pathways significantly associated with our high-throughput human proteomic data (right-tailed Fisher's exact test; P < 0.05). Proteins shown in blue are those identified by the LC-MS/MS analysis of human retinal proteins, which exhibited an upregulation or were detectable only in glaucomatous samples (detailed information for abbreviated proteins is available at http://www.ncbi.nlm.nih.gov/protein).

Automatic matches of the figure's words to Homo sapiens gene names (unchecked): 100187907, TOLLIP, JUN
